Drug group: Catequentinib
KEGG drug group DG03258

[Class]
* Antineoplastic
* DG01918  Tyrosine kinase inhibitor

[Members]
* D12526  Catequentinib (USAN/INN)
* D12537  Catequentinib hydrochloride (USAN)
